Relations of Homo sapiens AKR1C3 in HumanCyc, through Pathway Commons
These relations were computed from reaction records, so a cited paper may support only one of the underlying steps.

AKR1C3 catalyses a step that follows the step catalysed by HSD11B2 [PMID 23685396, 23856005].
AKR1C3 catalyses a step that precedes the step catalysed by CYP19A1 [PMID 4370479, 11751016, 16030167, 16054388, 16080194, 19010312 and 2 more]; CYP2A6 [PMID 19336506]; HSD11B1 [PMID 23685396, 23856005]; SULT2A1 [PMID 7589785, 19336506].
AKR1C3 controls consumption of 17beta-hydroxy-5alpha-androstan-3-one [PMID 7650035, 14672942]; adrenosterone [PMID 23856005]; androsterone [PMID 7650035]; indan-1-one.
AKR1C3 controls production of 11-oxotestosterone [PMID 23856005]; 5alpha-androstane-3,17-dione [PMID 7650035]; 5alpha-androstane-3alpha,17beta-diol [PMID 7650035]; indan-1-ol.